Sodium-dependent noradrenaline transporter (gene SLC6A2, UniProt P51143, BMDBP02577)

Organism: Bos taurus
Type: enzyme
General function: Involved in neurotransmitter:sodium symporter activity
Specific function: Amine transporter. Terminates the action of noradrenaline by its high affinity sodium-dependent reuptake into presynaptic terminals.

Associated metabolites:
Norepinephrine